Reaction: NADP+ + Dihydrozeatin <-> H+ + NADPH + Zeatin (SABIO-RK)
Pathways: Biosynthesis of secondary metabolites; Zeatin biosynthesis
KEGG Reaction: R05702